Glycan: (Gal)4 (GalNAc)1 (Glc)1 (GlcNAc)5 (LFuc)1 (Cer)1
KEGG glycan G03950

Properties:
* Mass: 2176 (Cer)
* Composition: (Gal)4 (GalNAc)1 (Glc)1 (GlcNAc)5 (LFuc)1 (Cer)1

Cross-references:
* CCSD
* GlyTouCan: G99050CY
* JCGGDB: JCGG-STR029791
